# microsomal prostaglandin-E synthase 1
KEGG ortholog K15729
Symbol: PTGES
EC: 5.3.99.3

Reactions catalysed
  Prostaglandin H2 <=> Prostaglandin E2 (R02265)

Pathways
  Arachidonic acid metabolism (map00590)
  Metabolic pathways (map01100)

Functional classification
  Enzymes > 5. Isomerases > 5.3  Intramolecular oxidoreductases > 5.3.99  Other intramolecular oxidoreductases > 5.3.99.3  prostaglandin-E synthase

Genes in model organisms
  Homo sapiens (human): PTGES
  Mus musculus (house mouse): Ptges
  Rattus norvegicus (rat): Ptges
  Danio rerio (zebrafish): ptges

Cross-references
  GO: 0050220

References
  Forsberg L et al. Human glutathione dependent prostaglandin E synthase: gene structure and regulation. FEBS Lett 471:78-82 (2000) doi:10.1016/s0014-5793(00)01367-3
  Thoren S et al. Human microsomal prostaglandin E synthase-1: purification, functional characterization, and projection structure determination. J Biol Chem 278:22199-209 (2003) doi:10.1074/jbc.M303227200
